ZRANB2 (zinc finger RANBP2-type containing 2)
Homo sapiens, iPTMnet

Substrates (phosphorylation sites) (1):
- ZRANB2 (zinc finger RANBP2-type containing 2): S188 (HPRD); PMID 15302935, 17287340, 18452278, 18669648, 18767875, 19413330, 19651622, 19664994, 20068231, 20166139
